# synaptotagmin-5
KEGG ortholog K19905
Symbol: SYT5

Functional classification
KEGG Orthology (KO) > Brite Hierarchies > Protein families: genetic information processing > Membrane trafficking
Membrane trafficking > Exocytosis > Calcium ion-dependent exocytosis > Synaptotagmins

Genes in model organisms
Homo sapiens (human): SYT5
Mus musculus (house mouse): Syt5
Rattus norvegicus (rat): Syt5
Danio rerio (zebrafish): syt5a, syt5b

Cross-references
GO: 0019905

References
Hudson AW and Birnbaum MJ. Identification of a nonneuronal isoform of synaptotagmin. Proc Natl Acad Sci U S A 92:5895-9 (1995) PMID:7597049
